Disease: SCAD deficiency
KEGG disease H01980
Also called: Short-chain acyl-CoA dehydrogenase deficiency; ACADS deficiency
Category: Inherited metabolic disorder, Mitochondrial disease

Short-chain acyl-CoA dehydrogenase (SCAD) deficiency is a rare mitochondrial fatty acid oxidation disorder, caused by mutations in the ACADS gene. The clinical features range from hypoglycemia and vomiting to hypotonia and seizures accompanied with developmental delay.

Genes:
* ACADS (acyl-CoA dehydrogenase short chain)

Pathways:
* Fatty acid degradation (hsa00071)

Networks:
* beta-Oxidation in mitochondria (nt06020)

Parent group:
* Disorders of mitochondrial fatty-acid oxidation
* Secondary hyperammonemia
* Mitochondrial disease

Classification:
* Human diseases in ICD-11 classification > 05 Endocrine, nutritional or metabolic diseases > Metabolic disorders > Inborn errors of metabolism > 5C52  Inborn errors of lipid metabolism
* Pathway-based classification of diseases > Lipid/glycolipid metabolism > nt06020  beta-Oxidation in mitochondria

Cross-references:
* ICD-11: 5C52.01
* MeSH: C537596
* OMIM: 201470

References:
* Corydon MJ et al. Role of common gene variations in the molecular pathogenesis of short-chain acyl-CoA dehydrogenase deficiency. Pediatr Res 49:18-23 (2001) doi:10.1203/00006450-200101000-00008
* Gregersen N et al. Mutation analysis in mitochondrial fatty acid oxidation defects: Exemplified by acyl-CoA dehydrogenase deficiencies, with special focus on genotype-phenotype relationship. Hum Mutat 18:169-89 (2001) doi:10.1002/humu.1174
